Pathway figure: Schematic explanation of the mechanism of action: the transformation into M2-like of spleen macrophages in patients with PH is activated, which in turn activates the Ras-Raf-MEK-ERK-c-Myc signaling pathway axis
Paper: Activation of MEK‐ERK‐c‐MYC signaling pathway promotes splenic M2-like macrophage polarization to inhibit PHcH-liver cirrhosis. Wang Guihu, et al. Front Immunol. 2024;15(NA). PMC11605246, F8
Automatic matches of the figure's words to Homo sapiens gene names (unchecked): IL4, IL13, IL10, CD36, CD163

Caption: Schematic explanation of the mechanism of action: the transformation into M2-like of spleen macrophages in patients with PH is activated, which in turn activates the Ras-Raf-MEK-ERK-c-Myc signaling pathway axis. The inhibition of the MEK signaling pathway reduces the expression of c-Myc. Macrophage c-Myc specific knockout inhibits macrophage activation into the M2-like, reduces repair ability, and exacerbates fibrotic liver inflammation. c-Myc might provide feedback on the activation of MAPK signaling pathway and upregulate the expression of IL4 and M2-like related genes
